Organism: Acaryochloris marina (strain MBIC 11017)

Sub-pathway: pyridoxal 5'-phosphate from pyridoxamine 5'-phosphate
Step 1 of 1: Pyridoxine/pyridoxamine 5'-phosphate oxidase, gene pdxH (AM1_4597), UniProt B0C079, EC 1.4.3.5
  pyridoxamine 5'-phosphate + O2 + H2O = pyridoxal 5'-phosphate + H2O2 + NH4(+) [RHEA:15817]
  pyridoxine 5'-phosphate + O2 = pyridoxal 5'-phosphate + H2O2 [RHEA:15149]
  Cofactors: FMN
  Function: Catalyzes the oxidation of either pyridoxine 5'-phosphate (PNP) or pyridoxamine 5'-phosphate (PMP) into pyridoxal 5'-phosphate (PLP).
  Evidence for the pathway: by sequence model

Sub-pathway: pyridoxal 5'-phosphate from pyridoxine 5'-phosphate
Step 1 of 1: Pyridoxine/pyridoxamine 5'-phosphate oxidase, gene pdxH (AM1_4597), UniProt B0C079, EC 1.4.3.5
  pyridoxamine 5'-phosphate + O2 + H2O = pyridoxal 5'-phosphate + H2O2 + NH4(+) [RHEA:15817]
  pyridoxine 5'-phosphate + O2 = pyridoxal 5'-phosphate + H2O2 [RHEA:15149]
  Cofactors: FMN
  Function: Catalyzes the oxidation of either pyridoxine 5'-phosphate (PNP) or pyridoxamine 5'-phosphate (PMP) into pyridoxal 5'-phosphate (PLP).
  Evidence for the pathway: by sequence model

Pathway: pyridoxal 5'-phosphate salvage (cofactor metabolism) in Acaryochloris marina (strain MBIC 11017).
